# 4-hydroxymandelate oxidase (decarboxylating)
EC 1.1.3.19
Class: Oxidoreductases > Acting on the CH-OH group of donors > With oxygen as acceptor
Systematic name: (S)-4-hydroxymandelate:oxygen 1-oxidoreductase (decarboxylating)
Also called: L-4-hydroxymandelate oxidase (decarboxylating); (S)-2-hydroxy-2-(4-hydroxyphenyl)acetate:oxygen 1-oxidoreductase; (S)-4-hydroxymandelate:oxygen 1-oxidoreductase; 4-hydroxymandelate oxidase

## Reaction
* (S)-4-hydroxymandelate + O2 = 4-hydroxybenzaldehyde + CO2 + H2O2

## Reactions in KEGG
* (S)-4-Hydroxymandelate + Oxygen <=> 4-Hydroxybenzaldehyde + Hydrogen peroxide + CO2 (R02673)

## Substrates
* (S)-4-hydroxymandelate; O2

## Products
* 4-hydroxybenzaldehyde; CO2; H2O2

## Pathways
* Aminobenzoate degradation (map00627)
* Microbial metabolism in diverse environments (map01120)

## Comment
* A flavoprotein (FAD), requires Mn2+. The enzyme from the bacterium Pseudomonas putida is involved in the degradation of mandelate.

## History
* EC 1.1.3.19 created 1984, modified 2014

## References
* Bhat SG and Vaidyanathan CS. Purification and properties of L-4-hydroxymandelate oxidase from Pseudomonas convexa. Eur J Biochem 68:323-31 (1976) PMID:976259
